Text mining of the figure suggests these Homo sapiens genes: SUV39H1, SOD3, NOX4, KDM5A, EZH2, SP1, KEAP1, TXNIP, PAX6, MT-CO2

Caption: Histone methylation modulates oxidative stress in diabetic endothelial dysfunction and vascular complications. High levels of MMP-9 and TxnIP due to upregulation by LSD1 and EZH2 increase ROS overproduction in diabetic microvascular pathology. The expression and activity of Mn-SOD are decreased by both SUV420h2 and LSD1 in diabetic retinopathy. The Nrf2/Keap1 signaling pathway eliminates ROS in diabetic patients with retinopathy. KDM5A and SET7/9 both modulate the Nrf2/Keap1 signaling pathway and thus influence GSH biosynthesis (COX2: cyclooxygenase-2; EZH2: enhancer of zeste homolog 2; GSH: glutathione; Keap1: Kelch-like ECH-associated protein 1; KDM5A: lysine demethylase 5A; LSD1: lysine-specific demethylase 1; MMP-9: matrix metalloproteinase-9; NOX4: NADPH oxidase 4; ROS: reactive oxygen species; SET7/9: (su(var)-3-9,enhancer-of-zeste,trithorax) domain-containing protein 7/9; SOD3: superoxide dismutase 3; SP-1: specificity protein-1; SUV39H1: suppressor of variegation 3-9 homolog 1; SUV420H2: suppressor of variegation 4-20 homolog 2; TxnIP: thioredoxin-interacting protein).
Paper: Histone Methylation and Oxidative Stress in Cardiovascular Diseases. Xin Yi, et al. Oxid Med Cell Longev. 2022;2022:6023710. PMC8942669, F3
Pathway figure: Histone Methylation and Oxidative Stress in Cardiovascular Diseases
